One subsystem of iCstr1054FB23 (BioModels MODEL2304270001), a genome-scale metabolic model of Corynebacterium striatum: 1 reaction and 3 genes.

reaction | equation | compartment | EC | gene rule | PMID
Anthranilate synthase | Chorismate + L-Glutamine -> Anthranilate + L-Glutamate + H+ + Pyruvate | default | 4.1.3.27 | I6I11_08995 or (I6I11_08990 and I6I11_08995) or (I6I11_08990 and I6I11_09000) | -

Genes: I6I11_08995, I6I11_08990, I6I11_09000

Subsystem: Phenazine biosynthesis